MNXR204129: reaction in the MetaNetX namespace

Reaction: PMF (MNXM01) [side 1] + allodeoxycholate (MNXM737193) [side 1] = PMF (MNXM01) [side 2] + allodeoxycholate (MNXM737193) [side 2]
Mass and charge balanced. Transport between compartments.
Compounds:
- PMF (MNXM01; mnx:PMF), H, charge 1, SMILES [H+]
- allodeoxycholate (MNXM737193; chebi:137662), C24H39O4, charge -1, SMILES C[C@H](CCC(=O)[O-])[C@H]1CC[C@H]2[C@@H]3CC[C@H]4C[C@H](O)CC[C@]4(C)[C@H]3C[C@H](O)[C@]12C

The same reaction in each source database:
- VMH ADCA_T: h [cytosol] + Allodeoxycholic acid [cytosol] => h [extracellular] + Allodeoxycholic acid [extracellular]
